Organism: Homo sapiens

Regulation collected from pathway and interaction resources:
FOXP3 (Forkhead box protein P3) regulates transcription of [this gene product] [HTRIdb; PMID 20554955]

Intercellular roles and location: intracellular, transmembrane

Target: ERGIC2
Identifier: Q96RQ1
Protein name: Endoplasmic reticulum-Golgi intermediate compartment protein 2